A KEGG ortholog group

Functional classification
KEGG Orthology (KO) > Not Included in Pathway or Brite > Poorly characterized > Function unknown

Name of this ortholog: uncharacterized protein
KEGG ortholog K09158

Genes in model organisms
Escherichia coli K-12 MG1655: ybeD
Pseudomonas aeruginosa PAO1: PA3998

Cross-references
COG: COG2921
